# propanoyl-CoA:NADP+ 2-oxidoreductase
KEGG reaction R00919
Also called: acrylyl-CoA reductase (NADPH)

[Equation]
Propanoyl-CoA + NADP+ <=> Propenoyl-CoA + NADPH + H+

[Compounds]
* NADPH (C00005, C21H30N7O17P3)
* NADP+ (C00006, C21H29N7O17P3)
* H+ (C00080, H)
* Propanoyl-CoA (C00100, C24H40N7O17P3S)
* Propenoyl-CoA (C00894, C24H38N7O17P3S)

[Substrate-product pairs]
* NADPH / NADP+ (RC00001)
* Propanoyl-CoA / Propenoyl-CoA (RC00095)

[Pathways]
* Propanoate metabolism (map00640)
* Other carbon fixation pathways (map00720)
* Metabolic pathways (map01100)
* Microbial metabolism in diverse environments (map01120)
* Carbon metabolism (map01200)

[Modules]
* Hydroxypropionate-hydroxybutylate cycle (M00375)
* 3-Hydroxypropionate bi-cycle (M00376)
* Dimethylsulfoniopropionate (DMSP) degradation, cleavage pathway, DMSP => propionyl-CoA (M00993)

[Enzymes]
* acrylyl-CoA reductase (NADPH) (EC 1.3.1.84)
* (EC 1.3.1.-)

[Orthologs]
* acrylyl-CoA reductase (NADPH) / 3-hydroxypropionyl-CoA dehydratase / 3-hydroxypropionyl-CoA synthetase (K14469)
* acryloyl-coenzyme A reductase (K15020)
* acrylyl-CoA reductase (NADPH) (acuI, K19745): E. coli yhdH

[References]
* Alber BE and Fuchs G. Propionyl-coenzyme A synthase from Chloroflexus aurantiacus, a key enzyme of the 3-hydroxypropionate cycle for autotrophic CO2 fixation. J Biol Chem 277:12137-43 (2002) PMID:11821399
* Asao M and Alber BE. Acrylyl-coenzyme A reductase, an enzyme involved in the assimilation of 3-hydroxypropionate by Rhodobacter sphaeroides. J Bacteriol 195:4716-25 (2013) PMID:23955006
